# biogenesis of lysosome-related organelles complex 1 subunit 1
KEGG ortholog K20185
Symbol: BLOC1S1

## Pathways
* Lysosome (map04142)

## Functional classification
* KEGG Orthology (KO) > Brite Hierarchies > Protein families: genetic information processing > Membrane trafficking
* Membrane trafficking > Endosome - Lysosome transport > Arf GTPases and associated proteins > BLOC-one-related complex (BORC)
* Membrane trafficking > Endosome - Lysosome transport > Others > BLOC-1 complex

## Genes in model organisms
* Homo sapiens (human): BLOC1S1
* Mus musculus (house mouse): Bloc1s1
* Drosophila melanogaster (fruit fly): Blos1
* Caenorhabditis elegans (nematode): blos-1
* Arabidopsis thaliana (thale cress): BLOS1
* Rattus norvegicus (rat): Bloc1s1
* Danio rerio (zebrafish): bloc1s1
* Oryza sativa japonica (Japanese rice): 4349586, 9267268

## Cross-references
* GO: 0031083

## References
* Scott I et al. Identification of a molecular component of the mitochondrial acetyltransferase programme: a novel role for GCN5L1. Biochem J 443:655-61 (2012) doi:10.1042/BJ20120118
* Yang Q et al. The BLOS1-interacting protein KXD1 is involved in the biogenesis of lysosome-related organelles. Traffic 13:1160-9 (2012) doi:10.1111/j.1600-0854.2012.01375.x
